Organism: Homo sapiens
Source: DisGeNet, disease

Members (4):
HEY2, SCN10A, SCN1B, SCN5A

Category: Brugada ECG Pattern